Reaction: 2-Oxoglutarate + N-Succinyl-LL-2,6-diaminoheptanedioate <-> L-Glutamate + N-Succinyl-2-L-amino-6-oxoheptanedioate (SABIO-RK)
Pathways: Biosynthesis of amino acids; Lysine biosynthesis; Lysine degradation; Metabolic pathways; Microbial metabolism in diverse environments
KEGG Reaction: R04475